GMP biosynthesis via salvage pathway in Staphylococcus aureus (strain N315)

Class: Purine metabolism

Sub-pathway: GMP from guanine
Step 1 of 1: Hypoxanthine-guanine phosphoribosyltransferase, gene hpt (SA0468), UniProt P99085, EC 2.4.2.8
  hypoxanthine + 5-phospho-alpha-D-ribose 1-diphosphate => IMP + diphosphate [RHEA:17973]
  guanine + 5-phospho-alpha-D-ribose 1-diphosphate => GMP + diphosphate [RHEA:25424]
  Cofactors: Mg(2+)
  Location: Cytoplasm
  Function: Purine salvage pathway enzyme that catalyzes the transfer of the ribosyl-5-phosphate group from 5-phospho-alpha-D-ribose 1-diphosphate (PRPP) to the N9 position of the 6-oxopurines hypoxanthine and guanine to form the corresponding ribonucleotides IMP (inosine 5'-monophosphate) and GMP (guanosine 5'-monophosphate), with the release of PPi.
  Evidence for the pathway: by similarity
